Erbb4 (MGI:MGI:104771)
GO-CAM causal activity model. Organism: Mus musculus.

Annotated activities:
- Erbb4 acts causally upstream of or within negative regulation of apoptotic process [direct assay: PMID 20943952]
- Erbb4 acts causally upstream of or within establishment of planar polarity involved in nephron morphogenesis (occurs in kidney epithelial cell) [mutant phenotype: PMID 22076439]
- Erbb4 acts causally upstream of or within positive regulation of phosphatidylinositol 3-kinase/protein kinase B signal transduction (occurs in sensory neuron) [genetic interaction: PMID 18458158]
- Erbb4 acts causally upstream of or within cell fate commitment (occurs in pancreas body islets of Langerhans) [direct assay: PMID 12399441]
- Erbb4 acts causally upstream of or within not positive regulation of cell population proliferation [direct assay: PMID 20943952]
- Erbb4 acts causally upstream of or within positive regulation of protein localization to cell surface (occurs in sensory neuron) [genetic interaction: PMID 18458158]
- Erbb4 acts causally upstream of or within cellular response to epidermal growth factor stimulus [direct assay: PMID 8702723]
- Erbb4 acts causally upstream of or within positive regulation of cell population proliferation [direct assay: PMID 20943952]
- Erbb4 acts causally upstream of or within heart development [mutant phenotype: PMID 7477376]
- Erbb4 acts causally upstream of or within peptidyl-tyrosine autophosphorylation [direct assay: PMID 20943952]
- Erbb4 acts causally upstream of or within negative regulation of neuron migration [mutant phenotype: PMID 22376909]
- Erbb4 acts causally upstream of or within nervous system development [mutant phenotype: PMID 7477376]
- Erbb4 acts causally upstream of or within positive regulation of apoptotic process [direct assay: PMID 20943952]
- Erbb4 has neuregulin binding [sequence orthology: PMID 7902537]
- Erbb4 has protein tyrosine kinase activity [direct assay: PMID 20943952]
Other statements:
- Erbb4 (part of signaling receptor complex) [sequence orthology: PMID 23382219]